Reaction: 8alpha-Hydroxygermacra-1(10),4,11(13)-trien-12-oate <=> 8-epi-Inunolide + H2O
KEGG reaction R12274

Equation
8alpha-Hydroxygermacra-1(10),4,11(13)-trien-12-oate <=> 8-epi-Inunolide + H2O

Compounds
* H2O (C00001, H2O)
* 8alpha-Hydroxygermacra-1(10),4,11(13)-trien-12-oate (C22051, C15H22O3)
* 8-epi-Inunolide (C22054, C15H20O2)

Enzymes
* 8-epi-inunolide synthase (EC 1.14.14.170)

Comment
* spontaneous
* the second step of two-step reaction (see R12275, R12273+R12274)
